Methionine, an essential amino acid required for protein synthesis, is the source of methyl groups for a number of methylation reactions such as methylation of nucleic acids, proteins, biogenic amines, phospholipids, and for creatine synthesis etc
Methionine and Protein Metabolism in Non Alcoholic Steatohepatitis: Evidence for Lower Rate of Transmethylation of Methionine. Satish C. Kalhan, et al. Clin Sci (Lond). ;121(4):179-189. PMC3097472, F1

Methionine, an essential amino acid required for protein synthesis, is the source of methyl groups for a number of methylation reactions such as methylation of nucleic acids, proteins, biogenic amines, phospholipids, and for creatine synthesis etc. []. During its metabolism, methionine is converted to its active form s-adenosyl methionine (SAM) (). Following SAM-dependent transmethylation, the product s-adenosyl homocysteine (SAH) is metabolized to adenosine and homocysteine. Homocysteine, either via transsulfuration pathway, is converted to cystathionine or is re-methylated back to methionine. The methyl group required for the methylation of homocysteine is obtained from either the folate dependent one carbon pool (5-methyl-tetrahydrofolate) or from (non vitamin-dependent) betaine in certain tissues. S-adenosyl methionine is also converted to SAH by glycine N-methyltransferase (GNMT), an enzyme abundant in the liver [, ]. The synthesis of SAM by s-adenosylmethionine synthase is regulated by hypoxia [], glutathione [], and availability of methionine [], and modified by oxidant injury [] and redox state [] of the cell. Although the effect of ATP availability on SAM synthesis is not known, an increase in s-adenosylmethionine synthase activity in transfected Chinese hamster ovary cells caused a depletion of ATP []. Whether a limited availability of ATP as a result of mitochondrial dysfunction in vivo can cause decreased synthesis of SAM is not known. A decrease in synthesis of SAM in methionine adenosyl transferase 1A knockout mice predisposes the animal to hepatic injury and more susceptible to choline-deficient diet induced fatty liver []. Decreased SAM biosynthesis is also a consequence of all forms of chronic liver injury [].

Text mining of the figure suggests these Homo sapiens genes: HLA-DRB1, BHMT, CBS
Text mining of the figure suggests these Mus musculus genes: thf, hf, Bhmt, Cbs, Cyl
